A compound

[Properties]
* Formula: C37H40N2O6
* Exact mass: 608.2886
* Mol weight: 608.72

[Classification]
* Phytochemical compounds > Alkaloids > Alkaloids derived from tyrosine > Isoquinoline alkaloids

This compound is Berbamine.
KEGG compound C09357

[Cross-references]
* CAS: 478-61-5
* PubChem: 11548
* KNApSAcK: C00001817
* NIKKAJI: J6.150F
